Imam2013 - Metabolic network in Rhodobacter sphaeroides (iRsp1140) (BioModels MODEL1304240000): beta-Alanine metabolism
Organism: Cereibacter sphaeroides
1 reaction and 1 gene.

- 3-Oxopropanoate + NAD + H2O <-> Malonate + NADH + 2 H in the cytosol. 3-Oxopropanoate:NAD+ oxidoreductase, encoded by RSP_2962.